morusin
Homo sapiens, Comparative Toxicogenomics Database, MeSH C057451

Morusin results in decreased expression of protein:
- ITGA2, ITGA6, ITGB1, VIM (PMID 25476160)
- BCL2, BCL2L1, SQSTM1 (PMID 33035517)
- PDCD6IP (PMID 29421517)

Morusin results in decreased phosphorylation of protein:
- RELA, STAT3 (PMID 25476160)
- AKT1 (PMID 33035517)
- MTOR (PMID 38522564)
- PIK3CA (PMID 37443484)

Morusin results in increased expression of protein:
- ERN1, HSPA5, SQSTM1 (PMID 29421517)
- BAX (PMID 33035517)
- CDH1 (PMID 25476160)

Morusin results in increased cleavage of protein:
- CASP3, CASP9, PARP1 (PMID 33035517)

Morusin results in increased expression of mRNA:
- BAX, CASP9 (PMID 38522564)

Morusin results in decreased metabolism of protein:
- CTSB, CTSD (PMID 29421517)

Morusin results in increased phosphorylation of protein:
- MAPK1, MAPK3 (PMID 33035517)

Morusin results in decreased expression of mRNA:
- BCL2 (PMID 38522564)

Interactions in context:
- Acetylcysteine inhibits the reaction [morusin results in decreased phosphorylation of AKT1 protein] (PMID 33035517)
- 2-(4-morpholinyl)-8-phenyl-4H-1-benzopyran-4-one promotes the reaction [morusin results in increased cleavage of CASP3 protein] (PMID 33035517)
- benzyloxycarbonylvalyl-alanyl-aspartyl fluoromethyl ketone inhibits the reaction [morusin results in increased cleavage of CASP3 protein] (PMID 33035517)
- pyrazolanthrone inhibits the reaction [morusin results in increased cleavage of CASP3 protein] (PMID 33035517)
- U 0126 inhibits the reaction [morusin results in increased cleavage of CASP3 protein] (PMID 33035517)
- 2-(4-morpholinyl)-8-phenyl-4H-1-benzopyran-4-one promotes the reaction [morusin results in increased cleavage of CASP9 protein] (PMID 33035517)
- benzyloxycarbonylvalyl-alanyl-aspartyl fluoromethyl ketone inhibits the reaction [morusin results in increased cleavage of CASP9 protein] (PMID 33035517)
- pyrazolanthrone inhibits the reaction [morusin results in increased cleavage of CASP9 protein] (PMID 33035517)
- U 0126 inhibits the reaction [morusin results in increased cleavage of CASP9 protein] (PMID 33035517)
- 4,4'-Diisothiocyanostilbene-2,2'-Disulfonic Acid inhibits the reaction [morusin results in increased expression of DDIT3 protein] (PMID 29421517)
- 4,4'-Diisothiocyanostilbene-2,2'-Disulfonic Acid inhibits the reaction [morusin results in increased expression of HSPA5 protein] (PMID 29421517)
- Acetylcysteine inhibits the reaction [morusin results in increased phosphorylation of MAPK1 protein] (PMID 33035517)
- Acetylcysteine inhibits the reaction [morusin results in increased phosphorylation of MAPK3 protein] (PMID 33035517)
- morusin results in decreased expression of and results in decreased activity of MMP2 protein (PMID 25476160)
- morusin results in decreased expression of and results in decreased activity of MMP9 protein (PMID 25476160)
- 2-(4-morpholinyl)-8-phenyl-4H-1-benzopyran-4-one promotes the reaction [morusin results in increased cleavage of PARP1 protein] (PMID 33035517)
- benzyloxycarbonylvalyl-alanyl-aspartyl fluoromethyl ketone inhibits the reaction [morusin results in increased cleavage of PARP1 protein] (PMID 33035517)
- pyrazolanthrone inhibits the reaction [morusin results in increased cleavage of PARP1 protein] (PMID 33035517)
- U 0126 inhibits the reaction [morusin results in increased cleavage of PARP1 protein] (PMID 33035517)
- 4,4'-Diisothiocyanostilbene-2,2'-Disulfonic Acid inhibits the reaction [morusin results in decreased expression of PDCD6IP protein] (PMID 29421517)
- 2-(4-morpholinyl)-8-phenyl-4H-1-benzopyran-4-one promotes the reaction [morusin results in decreased phosphorylation of RELA protein] (PMID 33035517)
- morusin results in decreased phosphorylation of and affects the localization of RELA protein (PMID 25476160)
- 4,4'-Diisothiocyanostilbene-2,2'-Disulfonic Acid inhibits the reaction [morusin results in increased expression of SQSTM1 protein] (PMID 29421517)
- pyrazolanthrone inhibits the reaction [morusin results in decreased expression of SQSTM1 protein] (PMID 33035517)
- U 0126 inhibits the reaction [morusin results in decreased expression of SQSTM1 protein] (PMID 33035517)
- morusin results in decreased phosphorylation of and affects the localization of STAT3 protein (PMID 25476160)

Effects on cell and tissue processes:
- Acetylcysteine inhibits the reaction [morusin results in increased apoptotic process], in A549 Cells (PMID 33035517)
- Acetylcysteine inhibits the reaction [morusin results in increased apoptotic process], in Lung, Cell Line, Tumor (PMID 33035517)
- morusin results in increased apoptotic process, in A549 Cells (PMID 33035517)
- morusin results in increased apoptotic process, in Lung, Cell Line, Tumor (PMID 33035517)
- morusin results in increased autolysosome, in A549 Cells (PMID 33035517)
- morusin results in increased autolysosome, in Lung, Cell Line, Tumor (PMID 33035517)
- morusin results in increased autophagy, in A549 Cells (PMID 33035517)
- morusin results in increased autophagy, in Lung, Cell Line, Tumor (PMID 33035517)
- 3-methyladenine promotes the reaction [morusin results in increased cell death], in Ovary, Epithelial Cells, Cell Line, Tumor (PMID 29421517)
- 4,4'-Diisothiocyanostilbene-2,2'-Disulfonic Acid inhibits the reaction [morusin results in increased cell death], in Ovary, Epithelial Cells, Cell Line, Tumor (PMID 29421517)
- Chloroquine promotes the reaction [morusin results in increased cell death], in Ovary, Epithelial Cells, Cell Line, Tumor (PMID 29421517)
- morusin results in increased cell death, in Ovary, Epithelial Cells, Cell Line, Tumor (PMID 29421517)
- 4,4'-Diisothiocyanostilbene-2,2'-Disulfonic Acid inhibits the reaction [morusin results in decreased cell growth], in Ovary, Epithelial Cells, Cell Line, Tumor (PMID 29421517)
- morusin results in decreased cell growth, in Ovary, Epithelial Cells, Cell Line, Tumor (PMID 29421517)
- morusin results in decreased cell migration, in Liver, Cell Line, Tumor (PMID 25476160)
- morusin results in decreased cell population proliferation, in MCF-7 Cells (PMID 25476160)
- morusin results in decreased cell population proliferation, in Lung, Cell Line, Tumor (PMID 25476160)
- morusin results in decreased cell population proliferation, in Breast, Cell Line, Tumor (PMID 25476160)
- morusin results in decreased cell population proliferation, in Ovary, Epithelial Cells, Cell Line, Tumor (PMID 29421517)
- morusin results in decreased cell-substrate adhesion, in Liver, Cell Line, Tumor (PMID 25476160)
- 2-(4-morpholinyl)-8-phenyl-4H-1-benzopyran-4-one promotes the reaction [morusin results in decreased cellular metabolic process], in A549 Cells (PMID 33035517)
- 2-(4-morpholinyl)-8-phenyl-4H-1-benzopyran-4-one promotes the reaction [morusin results in decreased cellular metabolic process], in Lung, Cell Line, Tumor (PMID 33035517)
- Acetylcysteine inhibits the reaction [morusin results in decreased cellular metabolic process], in A549 Cells (PMID 33035517)
- Acetylcysteine inhibits the reaction [morusin results in decreased cellular metabolic process], in Lung, Cell Line, Tumor (PMID 33035517)
- benzyloxycarbonylvalyl-alanyl-aspartyl fluoromethyl ketone inhibits the reaction [morusin results in decreased cellular metabolic process], in A549 Cells (PMID 33035517)
- benzyloxycarbonylvalyl-alanyl-aspartyl fluoromethyl ketone inhibits the reaction [morusin results in decreased cellular metabolic process], in Lung, Cell Line, Tumor (PMID 33035517)
- Chloroquine inhibits the reaction [morusin results in decreased cellular metabolic process], in A549 Cells (PMID 33035517)
- Chloroquine inhibits the reaction [morusin results in decreased cellular metabolic process], in Lung, Cell Line, Tumor (PMID 33035517)
- [morusin co-treated with benzyloxycarbonylvalyl-alanyl-aspartyl fluoromethyl ketone] results in decreased cellular metabolic process, in A549 Cells (PMID 33035517)
- [morusin co-treated with benzyloxycarbonylvalyl-alanyl-aspartyl fluoromethyl ketone] results in decreased cellular metabolic process, in Lung, Cell Line, Tumor (PMID 33035517)
- [morusin co-treated with Chloroquine] results in decreased cellular metabolic process, in A549 Cells (PMID 33035517)
- [morusin co-treated with Chloroquine] results in decreased cellular metabolic process, in Lung, Cell Line, Tumor (PMID 33035517)
- [morusin co-treated with pyrazolanthrone] results in decreased cellular metabolic process, in A549 Cells (PMID 33035517)
- [morusin co-treated with pyrazolanthrone] results in decreased cellular metabolic process, in Lung, Cell Line, Tumor (PMID 33035517)
- [morusin co-treated with U 0126] results in decreased cellular metabolic process, in A549 Cells (PMID 33035517)
- [morusin co-treated with U 0126] results in decreased cellular metabolic process, in Lung, Cell Line, Tumor (PMID 33035517)
- morusin results in decreased cellular metabolic process, in A549 Cells (PMID 33035517)
- morusin results in decreased cellular metabolic process, in Lung, Cell Line, Tumor (PMID 33035517)
- morusin affects chromatin remodeling, in A549 Cells (PMID 33035517)
- morusin affects chromatin remodeling, in Lung, Cell Line, Tumor (PMID 33035517)
- morusin results in increased mitochondrial depolarization, in A549 Cells, Mitochondrial Membranes (PMID 33035517)
- morusin results in increased mitochondrial depolarization, in Lung, Cell Line, Tumor, Mitochondrial Membranes (PMID 33035517)
- morusin results in increased negative regulation of cell growth, in Cell Line, Tumor, MDA-MB-231 Cells (PMID 37443484)
- morusin results in increased negative regulation of cell migration, in MDA-MB-231 Cells (PMID 38522564)
- morusin results in increased negative regulation of cell population proliferation, in MDA-MB-231 Cells (PMID 38522564)
- morusin results in decreased phosphatidylinositol 3-kinase signaling, in MDA-MB-231 Cells (PMID 38522564)
- morusin results in increased positive regulation of apoptotic process, in Cell Line, Tumor, MDA-MB-231 Cells (PMID 37443484)
- morusin results in increased positive regulation of apoptotic process, in MDA-MB-231 Cells (PMID 38522564)
- 4,4'-Diisothiocyanostilbene-2,2'-Disulfonic Acid inhibits the reaction [morusin results in increased positive regulation of mitochondrial calcium ion concentration], in Ovary, Epithelial Cells, Cell Line, Tumor (PMID 29421517)
- morusin results in increased positive regulation of mitochondrial calcium ion concentration, in Ovary, Epithelial Cells, Cell Line, Tumor (PMID 29421517)
- morusin results in increased protein lipidation, in A549 Cells (PMID 33035517)
- morusin results in increased protein lipidation, in Lung, Cell Line, Tumor (PMID 33035517)
- pyrazolanthrone inhibits the reaction [morusin results in increased protein lipidation], in A549 Cells (PMID 33035517)
- pyrazolanthrone inhibits the reaction [morusin results in increased protein lipidation], in Lung, Cell Line, Tumor (PMID 33035517)
- U 0126 inhibits the reaction [morusin results in increased protein lipidation], in A549 Cells (PMID 33035517)
- U 0126 inhibits the reaction [morusin results in increased protein lipidation], in Lung, Cell Line, Tumor (PMID 33035517)
- 4,4'-Diisothiocyanostilbene-2,2'-Disulfonic Acid inhibits the reaction [morusin results in increased reactive oxygen species biosynthetic process], in Ovary, Epithelial Cells, Cell Line, Tumor (PMID 29421517)
- morusin results in increased reactive oxygen species biosynthetic process, in Ovary, Epithelial Cells, Cell Line, Tumor (PMID 29421517)
- morusin affects reactive oxygen species metabolic process, in A549 Cells, Intracellular Space (PMID 33035517)
- morusin affects reactive oxygen species metabolic process, in Lung, Cell Line, Tumor, Intracellular Space (PMID 33035517)
- [morusin affects reactive oxygen species metabolic process] which results in increased abundance of Reactive Oxygen Species, in A549 Cells, Intracellular Space (PMID 33035517)
- [morusin affects reactive oxygen species metabolic process] which results in increased abundance of Reactive Oxygen Species, in Lung, Cell Line, Tumor, Intracellular Space (PMID 33035517)
- 4,4'-Diisothiocyanostilbene-2,2'-Disulfonic Acid inhibits the reaction [morusin affects regulation of mitochondrial membrane potential], in Ovary, Epithelial Cells, Cell Line, Tumor (PMID 29421517)
- morusin affects regulation of mitochondrial membrane potential, in Ovary, Epithelial Cells, Cell Line, Tumor (PMID 29421517)
- morusin results in increased release of cytochrome c from mitochondria, in A549 Cells, Cytosol (PMID 33035517)
- morusin results in increased release of cytochrome c from mitochondria, in Lung, Cell Line, Tumor, Cytosol (PMID 33035517)
- 4,4'-Diisothiocyanostilbene-2,2'-Disulfonic Acid inhibits the reaction [morusin results in increased vacuole organization], in Ovary, Epithelial Cells, Cell Line, Tumor (PMID 29421517)
- morusin results in increased vacuole organization, in Ovary, Epithelial Cells, Cell Line, Tumor, Cytoplasm (PMID 29421517)
- morusin results in decreased wound healing, spreading of cells, in Cell Line, Tumor, MDA-MB-231 Cells (PMID 37443484)
